(Z,S)-cinerolone + (1R,3R)-chrysanthemoyl-CoA = cinerin I + CoA
Rhea reaction RHEA:60756

Left side:
- (Z,S)-cinerolone: CHEBI:143952; formula C10H14O2, charge 0; SMILES C/C=C\CC1=C(C)[C@@H](O)CC1=O
- (1R,3R)-chrysanthemoyl-CoA [(R,R)-chrysanthemoyl-CoA(4−)]: CHEBI:143950; formula C31H46N7O17P3S, charge -4; SMILES CC(C)=C[C@@H]1[C@@H](C(=O)SCCNC(=O)CCNC(=O)[C@H](O)C(C)(C)COP(=O)([O-])OP(=O)([O-])OC[C@H]2O[C@@H](n3cnc4c(N)ncnc43)[C@H](O)[C@@H]2OP(=O)([O-])[O-])C1(C)C
Right side:
- cinerin I: CHEBI:3706; formula C20H28O3, charge 0; SMILES C/C=C\CC1=C(C)[C@@H](OC(=O)[C@@H]2[C@@H](C=C(C)C)C2(C)C)CC1=O
- CoA [coenzyme A(4−)]: CHEBI:57287; formula C21H32N7O16P3S, charge -4; SMILES CC(C)(COP(=O)([O-])OP(=O)([O-])OC[C@H]1O[C@@H](n2cnc3c(N)ncnc32)[C@H](O)[C@@H]1OP(=O)([O-])[O-])[C@@H](O)C(=O)NCCC(=O)NCCS
Reaction SMILES (left to right): C/C=C\CC1=C(C)[C@@H](O)CC1=O.CC(C)=C[C@@H]1[C@@H](C(=O)SCCNC(=O)CCNC(=O)[C@H](O)C(C)(C)COP(=O)([O-])OP(=O)([O-])OC[C@H]2O[C@@H](N3C=NC4=C3N=CN=C4N)[C@H](O)[C@@H]2OP(=O)([O-])[O-])C1(C)C>>C/C=C\CC1=C(C)[C@@H](OC(=O)[C@@H]2[C@@H](C=C(C)C)C2(C)C)CC1=O.CC(C)(COP(=O)([O-])OP(=O)([O-])OC[C@H]1O[C@@H](N2C=NC3=C2N=CN=C3N)[C@H](O)[C@@H]1OP(=O)([O-])[O-])[C@@H](O)C(=O)NCCC(=O)NCCS
Status: approved, chemically balanced.

Enzymes curated in Swiss-Prot (1 proteins, 1 organisms):
- Tanacetum cinerariifolium (Dalmatian daisy) (Chrysanthemum cinerariifolium): GLIP, GDSL lipase (H6U1I8; physiological direction left-to-right; experimental; PMID:22385412)

Literature: PMID:22385412
